# TULP signalling
Organism: Homo sapiens
Source: CellChatDB v2

Ligand -> receptor pairs (+ joins subunits):
1. TULP1 -> TYRO3 (secreted signaling; PMID 20978472)
2. TULP2 -> TYRO3 (secreted signaling; PMID 30501104)
3. TULP1 -> AXL (secreted signaling; PMID 20978473)
4. TULP1 -> MERTK (secreted signaling; PMID 20978474)
5. TUB -> MERTK (secreted signaling; PMID 20978475)

Ligand-side genes: TUB (Tubby protein homolog); TULP1 (Tubby-related protein 1); TULP2 (Tubby-related protein 2)
Receptor genes: AXL (Tyrosine-protein kinase receptor UFO); MERTK (Tyrosine-protein kinase Mer); TYRO3 (Tyrosine-protein kinase receptor TYRO3)